Relations of Homo sapiens NTMT1 in HumanCyc, through Pathway Commons
The pairs below are inferred automatically from reactions and complexes. Any citations are for those, not for the pair itself.

NTMT1 catalyses a step that follows the step catalysed by MAT1A [PMID 9175157, 20481588]; MAT2A [PMID 9175157, 20481588]; MAT2B [PMID 9175157, 20481588].
NTMT1 catalyses a step that precedes the step catalysed by AHCY [PMID 18769049, 20481588]; AHCYL1 [PMID 20481588]; AHCYL2 [PMID 20481588].
NTMT1 controls consumption of S-adenosyl-L-methionine zwitterion [PMID 20481588].
NTMT1 controls production of S-adenosyl-L-homocysteine zwitterion [PMID 20481588].